Complement system schematic summary
Complement System: Promoter or Suppressor of Cancer Progression?. Margot Revel, et al. Antibodies (Basel). 2020 Dec;9(4):57. PMC7709131, F1

The complement system schematic summary. The classical pathway is activated by the binding of the C1 complex to immunoglobulins or endogenous ligand. The lectin pathway is analogous to the classical one but its activation is triggered by the fixation of the MBL-MASP complex to the pathogen surface. The alternative pathway is spontaneously initiated by the tick-over mechanism and can be amplified in case of recognition of an unprotected surface by complement regulators. These pathways will lead to the formation of the C3 convertase, an enzymatic complex able to cleave C3 into the anaphylatoxin C3a and C3b. The assemblage of a C3b molecule to the C3 convertase is at the origin of the C5 convertase. The C5 molecule can then be cleaved into the anaphylatoxin C5a and C5b, the latter initiating the terminal pathway. The complement cascade culminates with the formation of the multimeric Membrane Attack Complex (MAC, C5b-9) leading to cell activation or death. The complement system is very powerful in triggering inflammation, phagocytosis, opsonization or also lysis, therefore it is tightly regulated at each step by soluble regulators (C1 inhibitor, Factor I (FI), C4 Binding Protein (C4BP), Factor H (FH), Properdin (FP) clusterin, vitronectin) or membrane proteins (Complement Receptor 1 (CD35, CR1), Membrane Cofactor Protein (CD46, MCP), Decay acceleration Factor (CD55, DAF), CD59). The figure is created with BioRender.com.

Possible Homo sapiens genes, matched automatically to the figure's text: C2, C4B, MASP1, VTN, CD59, FH, CD46, CD55
